One subsystem of Koduru2022 - Lactobacillus casei subsp. casei ATCC 393 (BioModels MODEL2210190001), a genome-scale metabolic model of Lacticaseibacillus casei: 4 reactions and 11 genes.

1. 1,2-diacylglycerol 3-glucosyltransferase (LPL specific), EC 2.4.1.157
   0.01 dag_LCA + 2 UDPglucose => 0.01 dgdag_LCA + 2 H+ + 2 UDP  (cytoplasm)
   Genes: COBRAProtein10 [LBCZ_RS03600] and COBRAProtein11 [LBCZ_RS03605]

2. Lipoteichoic acid synthase (LPL specific), EC 2.7.8.20
   0.01 dgdag_LCA + 0.25 pg_LCA => 0.01 LTA_LCA + 0.25 dag_LCA  (cytoplasm)
   Genes: COBRAProtein21 [LBCZ_RS05240] or COBRAProtein20 [LBCZ_RS03625]

3. D-Alanine lipoteichoic acid ligase, EC 6.3.2.16
   0.01 LTA_LCA + 25 D-Alanine + 25 ATP => 0.01 LTAala_LCA + 25 ADP + 25 Phosphate  (cytoplasm)
   Genes: (COBRAProtein175 [LBCZ_RS02920] and COBRAProtein176 [LBCZ_RS02925] and COBRAProtein177 [LBCZ_RS02930] and COBRAProtein178 [LBCZ_RS02935] and COBRAProtein174 [LBCZ_RS02915]) or (COBRAProtein175 [LBCZ_RS02920] and COBRAProtein176 [LBCZ_RS02925] and COBRAProtein178 [LBCZ_RS02935] and COBRAProtein174 [LBCZ_RS02915])

4. Glucose lipoteichoic acid ligase
   0.01 LTA_LCA + 25 UDPglucose => 0.01 LTAglc_LCA + 25 H+ + 25 UDP  (cytoplasm)
   Genes: COBRAProtein303 [LBCZ_RS11360] or COBRAProtein304 [LBCZ_RS11365]

Genes: COBRAProtein10, COBRAProtein11, COBRAProtein21, COBRAProtein20, COBRAProtein175, COBRAProtein176, COBRAProtein177, COBRAProtein178, COBRAProtein174, COBRAProtein303, COBRAProtein304

Subsystem: Lipoteichoic acid biosynthesis